Source: MetaCyc pathway diagram

Processes:
1. oryzalexin D + NAD(P)+ => H+ + NAD(P)H + oryzalexin A
   catalysed by: oryzalexin A synthase
2. NAD(P)+ + oryzalexin A => oryzalexin C + H+ + NAD(P)H
   catalysed by: oryzalexin B synthase; oryzalexin A synthase; momilactone A synthase
3. oryzalexin D + NAD(P)+ => oryzalexin B + H+ + NAD(P)H
   catalysed by: oryzalexin B synthase; momilactone A synthase; oryzalexin A synthase
4. NAD(P)+ + oryzalexin B => NAD(P)H + oryzalexin C + H+
   catalysed by: oryzalexin A synthase

The pathway described above is: oryzalexin A, B, and C biosynthesis

Identifier: PWY-7489
